MNXR102763: Phosphatidylinositol-4-phosphate 4-phosphatase, nuclear

Reaction: 1-Phosphatidyl-1D-myo-inositol 4-phosphate (Homo sapiens) + H2O = Phosphatidylinositol (homo sapiens) + phosphate
Mass and charge balanced.
Compounds:
- 1-Phosphatidyl-1D-myo-inositol 4-phosphate (Homo sapiens) (MNXM1103886; biggM:pail4p_hs), C11H15O16P2*2, charge -3, SMILES [*]C(=O)OC[C@H](COP(=O)([O-])O[C@H]1[C@H](O)[C@@H](O)[C@H](OP(=O)([O-])[O-])[C@@H](O)[C@H]1O)OC([*])=O
- H2O (WATER; mnx:WATER), H2O, charge 0, SMILES [H]O[H]
- Phosphatidylinositol (homo sapiens) (MNXM1104079; biggM:pail_hs), C11H16O13P*2, charge -1, SMILES [*]C(=O)OC[C@H](COP(=O)([O-])O[C@@H]1[C@H](O)[C@H](O)[C@@H](O)[C@H](O)[C@H]1O)OC([*])=O
- phosphate (MNXM9; chebi:43474), HO4P, charge -2, SMILES [H]OP(=O)([O-])[O-]

The same reaction in each source database:
- BiGG PI4P4Pn (Phosphatidylinositol-4-phosphate 4-phosphatase, nuclear): Phosphate + Phosphatidylinositol (homo sapiens) = H2O H2O + 1-Phosphatidyl-1D-myo-inositol 4-phosphate (Homo sapiens)
- BiGG PI4PP (Phosphatidylinositol-4-phosphate 4-phosphatase): Phosphate + Phosphatidylinositol (homo sapiens) = H2O H2O + 1-Phosphatidyl-1D-myo-inositol 4-phosphate (Homo sapiens)
